fancd2 (ZFIN:ZDB-GENE-040116-5)
Organism: Danio rerio
Type: Gene Ontology causal activity model

Annotated activities:
- fancd2 acts causally upstream of or within negative regulation of apoptotic process [mutant phenotype: PMID 14667412]